Reaction: Proline-histidine-glutamine tripeptide [side 1] + H(+) [side 1] + ADP [side 1] + phosphate [side 1] = Proline-histidine-glutamine tripeptide [side 2] + ATP [side 1] + H2O [side 1]
Mass and charge balanced. Transport between compartments.
Compounds:
- Proline-histidine-glutamine tripeptide (MNXM1094047; biggM:prohisglu)
- H(+) (MNXM1; mnx:PROTON), H, charge 1, SMILES [H+]
- ADP (MNXM40333; chebi:456216), C10H12N5O10P2, charge -3, SMILES NC1=NC=NC2=C1N=CN2[C@@H]1O[C@H](COP(=O)([O-])OP(=O)([O-])[O-])[C@@H](O)[C@H]1O
- phosphate (MNXM9; chebi:43474), HO4P, charge -2, SMILES [H]OP(=O)([O-])[O-]
- ATP (MNXM3; chebi:30616), C10H12N5O13P3, charge -4, SMILES NC1=NC=NC2=C1N=CN2[C@@H]1O[C@H](COP(=O)([O-])OP(=O)([O-])OP(=O)([O-])[O-])[C@@H](O)[C@H]1O
- H2O (WATER; mnx:WATER), H2O, charge 0, SMILES [H]O[H]

The same reaction in each source database:
- BiGG: ADP C10H12N5O10P2 [cytosol] + H+ [cytosol] + Phosphate [cytosol] + Proline-histidine-glutamine tripeptide [cytosol] = ATP C10H12N5O13P3 [cytosol] + H2O H2O [cytosol] + Proline-histidine-glutamine tripeptide [extracellular]

Names: Tripeptide Opp3 transport

Source identifiers: BiGG PROHISGLUtr
MetaNetX MNXR162342
